3,5,7,9,11,13,15,17,19-Nonaoxo-docosanoyl-[acp] (cpd13419) in ModelSEED biochemistry

formula C22H25O10RS, charge 0, mass 482.0; SMILES *SC(=O)CC(=O)CC(=O)CC(=O)CC(=O)CC(=O)CC(=O)CC(=O)CC(=O)CC(=O)CCC

KEGG C12356

Formed in:
- 9 Malonyl-CoA + Butyryl-CoA <=> 9 CoA + 9 CO2 + 3,5,7,9,11,13,15,17,19-Nonaoxo-docosanoyl-[acp] (rxn07135, EC 2.3.1.-)
- 9 Malonyl-CoA + Butyryl-CoA + ACP <=> 9 CoA + 9 CO2 + 3,5,7,9,11,13,15,17,19-Nonaoxo-docosanoyl-[acp] (rxn39745)
Consumed in:
- NADH + H+ + 3,5,7,9,11,13,15,17,19-Nonaoxo-docosanoyl-[acp] <=> NAD + 9-Hydroxy-3,5,7,11,13,15,17,19-nonaoxo-docosanoyl-[acp] (rxn07138)